Lipid IV(A) biosynthesis in Francisella tularensis subsp. tularensis (strain SCHU S4 / Schu 4)

Class: Glycolipid biosynthesis

Sub-pathway: lipid IV(A) from (3R)-3-hydroxytetradecanoyl-[acyl-carrier-protein] and UDP-N-acetyl-alpha-D-glucosamine
Step 2 of 6: UDP-3-O-acyl-N-acetylglucosamine deacetylase, gene lpxC (FTT_0189), UniProt Q5NI92, EC 3.5.1.108
  a UDP-3-O-[(3R)-3-hydroxyacyl]-N-acetyl-alpha-D-glucosamine + H2O = a UDP-3-O-[(3R)-3-hydroxyacyl]-alpha-D-glucosamine + acetate [RHEA:67816]
  Cofactors: Zn(2+)
  Function: Catalyzes the hydrolysis of UDP-3-O-myristoyl-N-acetylglucosamine to form UDP-3-O-myristoylglucosamine and acetate, the committed step in lipid A biosynthesis.
  Evidence for the pathway: by sequence model
Step 6 of 6: Tetraacyldisaccharide 4'-kinase, gene lpxK (FTT_0110), UniProt Q5NIG2, EC 2.7.1.130
  a lipid A disaccharide + ATP = a lipid IVA + ADP + H(+) [RHEA:67840]
  Function: Transfers the gamma-phosphate of ATP to the 4'-position of a tetraacyldisaccharide 1-phosphate intermediate (termed DS-1-P) to form tetraacyldisaccharide 1,4'-bis-phosphate (lipid IVA).
  Evidence for the pathway: by sequence model
